Reactions and enzymes of one metabolic pathway
- phytoene desaturase (3,4-didehydrolycopene-forming) (EC 1.3.99.30); no enzyme assigned: all-trans-lycopene + acceptor = all-trans-3,4-didehydrolycopene + reduced acceptor
   note: This reaction is one of the reactions catalyzed by |FRAME: RXN-12413 "EC 1.3.99.30, phytoene desaturase (3,4-didehydrolycopene-forming)"|, an enzyme involved in carotenoid biosynthesis that catalyze five successive desaturation steps. ; natural substrates, generic
   ids: MetaCyc RXN-11974; BRENDA BR49678
- lycopene beta-cyclase (EC 5.5.1.19) [Arabidopsis thaliana LCY1];  (EC 2.5.1): 3,4-Dehydrolycopene <=> Torulene
   note: natural substrates
   ids: MetaCyc RXN-11976
- no enzyme assigned: all-trans-3,4-didehydrolycopene = apo-4'-lycopenal
   note: This reaction is incomplete and unbalanced as the study does not report all the products of this reaction |CITS: [18627463]|.; natural substrates
   ids: MetaCyc RXN-11999
- torulene dioxygenase (EC 1.13.11.59); 8'-apo-beta-carotenoid 14',13'-cleaving dioxygenase (EC 1.13.11.67): torulene + O2 = 4'-apo-beta,psi-caroten-4'-al + 3-methylbut-2-enal
   note: natural substrates
   ids: MetaCyc RXN-11989; BRENDA BR49798
-  (EC 1.2.1): apo-4'-lycopenal + NADP+ + H2O = apo-4'-lycopenoate + H+ + NADPH
   note: natural substrates
   ids: MetaCyc RXN-12000
-  (EC 1.2.1): apo-4'-lycopenal + NAD+ + H2O = apo-4'-lycopenoate + H+ + NADPH
   note: natural substrates
   ids: MetaCyc RXN-12000_WOP
- beta-apo-4'-carotenal oxygenase (EC 1.2.1.82): 4'-apo-beta,psi-caroten-4'-al + NAD+ + H2O = neurosporaxanthin + NADH + 2 H+
   note: Neurosporaxanthin is responsible for the orange color of Neurospora; natural substrates
   ids: MetaCyc RXN-11998; BRENDA BR49795
-  (EC 2.5.1): apo-4'-lycopenoate = neurosporaxanthin
   note: natural substrates
   ids: MetaCyc RXN-12001
Gene names in square brackets are Swiss-Prot proteins with that EC number.

Pathway: neurosporaxanthin biosynthesis (MetaCyc pathway; reactions matched in BKMS-react)